Organism: Streptococcus pyogenes serotype M4 (strain MGAS10750)

Member: Glycerol-3-phosphate dehydrogenase [NAD(P)+], gene gpsA (MGAS10750_Spy0189), UniProt Q1J8M2, EC 1.1.1.94
  dihydroxyacetone phosphate + NADH + H(+) => sn-glycerol 3-phosphate + NAD(+) [RHEA:11092]
  dihydroxyacetone phosphate + NADPH + H(+) => sn-glycerol 3-phosphate + NADP(+) [RHEA:11096]
  Location: Cytoplasm
  Evidence for the pathway: by sequence model

Pathway: glycerophospholipid metabolism (membrane lipid metabolism) in Streptococcus pyogenes serotype M4 (strain MGAS10750).
